RTEL1
Organism: Homo sapiens

Complexes listed under this subunit:
1. RTEL1 x7 [PDB; PDB:7wu8, PDB:8ya8, PDB:8p8h]